ret (ZFIN:ZDB-GENE-980526-307)
Organism: Danio rerio
Type: Gene Ontology causal activity model

Annotated activities:
- ret acts causally upstream of or within pronephros morphogenesis [mutant phenotype: PMID 28121514]
- ret acts causally upstream of or within neural crest cell migration involved in autonomic nervous system development [mutant phenotype: PMID 27902697]
- ret acts causally upstream of or within branchiomeric skeletal muscle development [mutant phenotype: PMID 21490065]
- ret acts causally upstream of or within protein-containing complex assembly [physical interaction: PMID 29889908]
- ret acts causally upstream of or within enteric nervous system development [genetic interaction, mutant phenotype: PMID 14660438, PMID 18565740, PMID 25575569, PMID 25839327, PMID 27902697]
- ret has protein binding [physical interaction: PMID 28467503]
- ret has protein homodimerization activity [physical interaction: PMID 29889908]